Reaction: UDP-N-acetylmuramoyl-L-alanyl-D-glutamyl-N6-(L-seryl)-L-lysyl-D- alanyl-D-alanine + a tRNAser = UDP-N-acetyl-alpha-D-muramoyl-L-alanyl-gamma-D-glutamyl-L-lysyl-D-alanyl-D-alanine + L-Seryl-tRNA(Ser)
Not balanced or not checked.
Compounds:
- UDP-N-acetylmuramoyl-L-alanyl-D-glutamyl-N6-(L-seryl)-L-lysyl-D- alanyl-D-alanine (MNXM165229; sabiorkM:27401)
- a tRNAser (MNXM91028; metacycM:SER-tRNAs), C28H34N11O21P3*, charge -3, SMILES [*]OP(=O)([O-])OC[C@H]1O[C@@H](N2C=CC(N)=NC2=O)[C@H](O)[C@@H]1OP(=O)([O-])OC[C@H]1O[C@@H](N2C=CC(N)=NC2=O)[C@H](O)[C@@H]1OP(=O)([O-])OC[C@H]1O[C@@H](N2C=NC3=C(N)N=CN=C32)[C@H](O)[C@@H]1O
- UDP-N-acetyl-alpha-D-muramoyl-L-alanyl-gamma-D-glutamyl-L-lysyl-D-alanyl-D-alanine (MNXM730303; chebi:70758), C40H62N9O26P2, charge -3, SMILES CC(=O)N[C@H]1[C@@H](OP(=O)([O-])OP(=O)([O-])OC[C@H]2O[C@@H](N3C=CC(=O)NC3=O)[C@H](O)[C@@H]2O)O[C@H](CO)[C@@H](O)[C@@H]1O[C@H](C)C(=O)N[C@@H](C)C(=O)N[C@H](CCC(=O)N[C@@H](CCCC[NH3+])C(=O)N[C@H](C)C(=O)N[C@H](C)C(=O)[O-])C(=O)[O-]
- L-Seryl-tRNA(Ser) (MNXM741351; sabiorkM:3868), C18H30NO18P2*3, charge 0, SMILES [*]C1OC(COP(=O)(O)OC2C(COP(=O)(O)OC3C(CO)OC([*])C3O)OC([*])C2O)C(OC(=O)C(N)CO)C1O

The same reaction in each source database:
- SABIO-RK: L-Seryl-tRNA(Ser) + UDP-N-acetylmuramoyl-L-alanyl-D-glutamyl-L-lysyl-D-alanyl-D-alanine = tRNA(Ser) + UDP-N-acetylmuramoyl-L-alanyl-D-glutamyl-N6-(L-seryl)-L-lysyl-D- alanyl-D-alanine

Names: UDP-N-acetylmuramoylpentapeptide-lysine N(6)-alanyltransferase
EC numbers: 2.3.2.10 (UDP-N-acetylmuramoylpentapeptide-lysine N(6)-alanyltransferase)
Source identifiers: SABIO-RK 12121
MetaNetX MNXR131095
